Type: synthetic organic

Targets:
carboxyl ester lipase (inhibitor, inhibition; pIC50 5.7; pig; PMID 24556381)
elastase, neutrophil expressed [ELANE] (inhibitor, inhibition; pIC50 6.2; human; PMID 24556381)

Ligand: compound 10l [PMID: 24556381]